Pathway: L-isoleucine biosynthesis
Organism: Bartonella tribocorum (strain DSM 28219 / CCUG 45778 / CIP 105476 / IBS 506)

Class: Amino-acid biosynthesis

Sub-pathway: L-isoleucine from 2-oxobutanoate
Step 2 of 4: Ketol-acid reductoisomerase (NADP(+)), gene ilvC (BT_1549), UniProt A9IW67, EC 1.1.1.86
  (2R)-2,3-dihydroxy-3-methylbutanoate + NADP(+) = (2S)-2-acetolactate + NADPH + H(+) [RHEA:22068]
  (2R,3R)-2,3-dihydroxy-3-methylpentanoate + NADP(+) = (S)-2-ethyl-2-hydroxy-3-oxobutanoate + NADPH + H(+) [RHEA:13493]
  Cofactors: Mg(2+)
  Function: Involved in the biosynthesis of branched-chain amino acids (BCAA). Catalyzes an alkyl-migration followed by a ketol-acid reduction of (S)-2-acetolactate (S2AL) to yield (R)-2,3-dihydroxy-isovalerate. In the isomerase reaction, S2AL is rearranged via a Mg-dependent methyl migration to produce 3-hydroxy-3-methyl-2-ketobutyrate (HMKB). In the reductase reaction, this 2-ketoacid undergoes a metal-dependent reduction by NADPH to yield (R)-2,3-dihydroxy-isovalerate.
  Evidence for the pathway: by sequence model
Step 3 of 4: Dihydroxy-acid dehydratase, gene ilvD (BT_0106), UniProt A9ILS3, EC 4.2.1.9
  (2R)-2,3-dihydroxy-3-methylbutanoate => 3-methyl-2-oxobutanoate + H2O [RHEA:24809]
  (2R,3R)-2,3-dihydroxy-3-methylpentanoate => (S)-3-methyl-2-oxopentanoate + H2O [RHEA:27694]
  Cofactors: [2Fe-2S] cluster, Mg(2+)
  Function: Functions in the biosynthesis of branched-chain amino acids. Catalyzes the dehydration of (2R,3R)-2,3-dihydroxy-3-methylpentanoate (2,3-dihydroxy-3-methylvalerate) into 2-oxo-3-methylpentanoate (2-oxo-3-methylvalerate) and of (2R)-2,3-dihydroxy-3-methylbutanoate (2,3-dihydroxyisovalerate) into 2-oxo-3-methylbutanoate (2-oxoisovalerate), the penultimate precursor to L-isoleucine and L-valine, respectively.
  Evidence for the pathway: by sequence model
